Pathway figure: Hypothetical pathway by which isoflurane induces a vicious cycle of apoptosis and AB generation and aggregation
Paper: The Inhalation Anesthetic Isoflurane Induces a Vicious Cycle of Apoptosis and Amyloid β-Protein Accumulation. Zhongcong Xie, et al. J Neurosci. 2007 Feb 7;27(6):1247-1254. PMC6673586, Figure 6

Caption: Hypothetical pathway by which isoflurane induces a vicious cycle of apoptosis and Aβ generation and aggregation. Isoflurane induces caspase-3 activation/apoptosis. Caspase activation, in turn, increases the activities of both BACE and γ-secretase, which serve to increase Aβ generation/accumulation. Isoflurane also enhances Aβ aggregation, which further induces caspase-3 activation and apoptosis. Elevated Aβ generation/accumulation and Aβ aggregation then further induce apoptosis, leading to a vicious cycle of isoflurane-induced apoptosis and Aβ generation/accumulation and aggregation.
